Organism: Homo sapiens
Source: OmniPath curated transcription factor targets

Targets, with the resources that list them (20):
- ELF4 (E74 like ETS transcription factor 4): SIGNOR; PMID 29736013
- HOXA11 (homeobox A11): SIGNOR; PMID 24561908
- ETV6 (ETS variant transcription factor 6): SIGNOR; PMID 29736013
- SPI1 (Spi-1 proto-oncogene): SIGNOR; PMID 29736013
- ELK3 (ETS transcription factor ELK3): SIGNOR; PMID 29736013
- HOXC13 (homeobox C13): SIGNOR; PMID 24561908
- HOXC6 (homeobox C6): SIGNOR; PMID 24561908
- HOXA7 (homeobox A7): SIGNOR; PMID 24561908
- HOXA5 (homeobox A5): SIGNOR; PMID 24561908
- ERG (ETS transcription factor ERG): SIGNOR; PMID 29736013
- HOXA13 (homeobox A13): SIGNOR; PMID 24561908
- HOXC11 (homeobox C11): SIGNOR; PMID 24561908
- ZBTB16 (zinc finger and BTB domain containing 16): SIGNOR; PMID 29736013
- ETS2 (ETS proto-oncogene 2, transcription factor): SIGNOR; PMID 29736013
- FLI1 (Fli-1 proto-oncogene, ETS transcription factor): SIGNOR; PMID 29736013
- HOXA10 (homeobox A10): SIGNOR; PMID 24561908
- HOXA1 (homeobox A1): SIGNOR; PMID 24561908
- HOXC8 (homeobox C8): SIGNOR; PMID 24561908
- HOXC4 (homeobox C4): SIGNOR; PMID 24561908
- HOXA9 (homeobox A9): SIGNOR; PMID 24561908

Transcription factor: KDM6A (lysine demethylase 6A)
